MNXR137540: mycolic-acid-conglomeration-flux

Reaction: Mycolate compounds (all) (MNXM1934) = alpha-meroacyl-3-mycolate (MNXM8291)
Not balanced or not checked.
Compounds:
- Mycolate compounds (all) (MNXM1934; biggM:rmyc)
- alpha-meroacyl-3-mycolate (MNXM8291; seedM:cpd16903)

The same reaction in each source database:
- ModelSEED rxn13499 (mycolic-acid-conglomeration-flux; MYCFLUX2): alpha-meroacyl-3-mycolate = mycolate compounds (all)
